Organism: Pseudomonas aeruginosa PAO1
Location: Cytoplasmic
Specific function: transferase activity, transferring phosphorus-containing groups

## Gene Ontology
Function: transferase activity, transferring phosphorus-containing groups

Protein: hypothetical protein (PA1829)